PXDN (Homo sapiens): relations recorded in HumanCyc
These relations were computed from reaction records, so a cited paper may support only one of the underlying steps.

PXDN catalyses a step that follows the step catalysed by ACOX1 [PMID 17458872]; ACOX2 [PMID 8387517]; ACOX3; AOC1 [PMID 8144586, 15951440, 19729652, 19764817, 22842973, 22976969 and 2 more]; AOC2 [PMID 15951440, 17400359, 19588076, 19729652, 22842973, 22976969 and 2 more]; AOC3 [PMID 8920635, 9653080, 15951440, 17400359, 19588076, 19729652 and 4 more]; AOX1 [PMID 43154, 11050152, 14709625]; BZW1; CYBB; DAO [PMID 16616139]; DUOX1 [PMID 11514595, 15951440, 15972824, 19729652, 22842973, 22976969 and 2 more]; DUOX2 [PMID 11514595, 15951440, 15972824, 19729652, 22842973, 22976969 and 2 more]; ERO1A [PMID 11707280]; ERO1B [PMID 11707280]; GFER; HAO1; HAO2; IL4I1 [PMID 15951440, 17356132, 19729652, 22842973, 22976969, 24344311 and 1 more]; LOX [PMID 41816, 5246001, 15951440, 19729652, 22842973, 22976969 and 2 more]; LOXL1 [PMID 41816, 5246001, 15951440, 19729652, 22842973, 22976969 and 2 more]; LOXL2 [PMID 41816, 5246001, 15951440, 19729652, 22842973, 22976969 and 2 more]; LOXL3 [PMID 41816, 5246001, 15951440, 19729652, 22842973, 22976969 and 3 more]; LOXL4 [PMID 41816, 5246001, 15951440, 19729652, 22842973, 22976969 and 2 more]; MAOA [PMID 3996536, 4156831, 11134050, 11812236]; MAOB [PMID 3996536, 4156831, 11134050, 16402116].
PXDN catalyses a step that follows the step catalysed by NOX1; NOX3; NOX4; NOX5; PAOX; PCYOX1; PIPOX [PMID 10642506, 10772957]; PNPO [PMID 12824491]; PPOX [PMID 8771201]; QSOX1; QSOX2; RNLS [PMID 15951440, 19729652, 21699903, 22842973, 22976969, 24344311 and 2 more]; SMOX [PMID 12141946, 12727196]; SOD1 [PMID 2853161]; SOD2 [PMID 10334867]; SOD3 [PMID 6961438, 7172448, 15951440, 16087389, 19729652, 22842973 and 3 more]; SUOX [PMID 956383]; XDH [PMID 6094556].
PXDN controls consumption of hydrogen peroxide [PMID 15951440, 19729652, 22842973, 22976969, 24344311, 24906154]; phenolic donor.
PXDN controls production of phenolic radical donor.